Organism: Pseudomonas putida (strain GB-1)

Member: Glucans biosynthesis glucosyltransferase H, gene opgH (PputGB1_5075), UniProt B0KM50, EC 2.4.1.-
  Location: Cell inner membrane; Multi-pass membrane protein
  Function: Involved in the biosynthesis of osmoregulated periplasmic glucans (OPGs).
  Evidence for the pathway: by sequence model

Pathway: osmoregulated periplasmic glucan (OPG) biosynthesis (glycan metabolism) in Pseudomonas putida (strain GB-1).
